VDAC3: pathway-derived functional interactions
Reactome functional interaction network. Organism: Homo sapiens.

VDAC3 is functionally linked, without direction, to [same complex, shared input] ATG9A, MAP1LC3B, OPTN, TBK1.